A KEGG ortholog group

[Reactions catalysed]
* GTP + D-Mannose 1-phosphate <=> Diphosphate + GDP-mannose (R00885)

[Pathways]
* Fructose and mannose metabolism (map00051)
* Amino sugar and nucleotide sugar metabolism (map00520)
* O-Antigen nucleotide sugar biosynthesis (map00541)
* Metabolic pathways (map01100)
* Biosynthesis of secondary metabolites (map01110)
* Biosynthesis of cofactors (map01240)
* Biosynthesis of nucleotide sugars (map01250)

[Modules]
* Ascorbate biosynthesis, plants, fructose-6P => ascorbate (M00114)
* GDP-Man biosynthesis, Fru-6P => GDP-Man (M01000)
* GDP-D-Rha4N biosynthesis, Fru-6P => GDP-D-Rha4N (M01006)
* GDP-Man biosynthesis, Man => GDP-Man (M01015)

[Diseases]
* Muscular dystrophy-dystroglycanopathy type A (H00120)
* Achalasia Addisonianism Alacrima syndrome (H00257)
* Limb-girdle muscular dystrophy (H00593)
* Muscular dystrophy-dystroglycanopathy type C (H01959)
* Muscular dystrophy-dystroglycanopathy type B (H01960)
* Muscular dystrophy-dystroglycanopathy (H02307)

[Functional classification]
* Enzymes > 2. Transferases > 2.7  Transferring phosphorus-containing groups > 2.7.7  Nucleotidyltransferases > 2.7.7.13  this ortholog

The ortholog described above: mannose-1-phosphate guanylyltransferase
KEGG ortholog K00966
Symbol: GMPP
EC: 2.7.7.13

[Genes in model organisms]
* Homo sapiens (human): GMPPB, GMPPA
* Mus musculus (house mouse): Gmppb, Gmppa
* Drosophila melanogaster (fruit fly): Gmppb, Gmppa
* Caenorhabditis elegans (nematode): tag-335, Y47D9A.1
* Saccharomyces cerevisiae (budding yeast): PSA1
* Arabidopsis thaliana (thale cress): AT1G74910, AT2G04650, CYT1, AT3G55590, AT4G30570
* Rattus norvegicus (rat): Gmppb, Gmppa
* Danio rerio (zebrafish): gmppab, gmppaa, gmppb
* Schizosaccharomyces pombe (fission yeast): mpg1, mpg2
* Oryza sativa japonica (Japanese rice): OsJ_26535, 4332014, OsJ_10274, OsJ_04069
* Mycobacterium tuberculosis H37Rv: manB
* Synechocystis sp. PCC 6803: sll1558

[Cross-references]
* COG: COG1208
* GO: 0004475

[References]
* Ning B and Elbein AD. Cloning, expression and characterization of the pig liver GDP-mannose pyrophosphorylase. Evidence that GDP-mannose and GDP-Glc pyrophosphorylases are different proteins. Eur J Biochem 267:6866-74 (2000) doi:10.1046/j.1432-1033.2000.01781.x
